MNXR102014: Naphthalene exchange

Reaction: naphthalene [side 1] = naphthalene [side 2]
Mass and charge balanced. Transport between compartments.
Compounds:
- naphthalene (MNXM1363334; chebi:16482), C10H8, charge 0, SMILES C1=CC=C2C=CC=CC2=C1

The same reaction in each source database:
- BiGG EX_npthl_e (Naphthalene exchange): Naphthalene [model boundary] = Naphthalene [extracellular]
- BiGG NPTHLte (Xenobiotic transport): Naphthalene [cytosol] = Naphthalene [extracellular]
- VMH NPTHLte: naphthalene [extracellular] => naphthalene [cytosol]
